1,2-bis(2-aminophenoxy)ethane N,N,N',N'-tetraacetic acid acetoxymethyl ester (part 2 of 2)
Homo sapiens, Comparative Toxicogenomics Database, MeSH C070379

- 1,2-bis(2-aminophenoxy)ethane N,N,N',N'-tetraacetic acid acetoxymethyl ester inhibits the reaction [Oxygen deficiency results in increased expression of NDRG1 mRNA] (PMID 10646848)
- 1,2-bis(2-aminophenoxy)ethane N,N,N',N'-tetraacetic acid acetoxymethyl ester inhibits the reaction [oleandrin results in increased activity of NFAT protein] (PMID 24172227)
- 1,2-bis(2-aminophenoxy)ethane N,N,N',N'-tetraacetic acid acetoxymethyl ester inhibits the reaction [fluoranthene results in increased expression of NOS3 mRNA] (PMID 15183461)
- 1,2-bis(2-aminophenoxy)ethane N,N,N',N'-tetraacetic acid acetoxymethyl ester inhibits the reaction [fluorene results in increased expression of NOS3 mRNA] (PMID 15183461)
- 1,2-bis(2-aminophenoxy)ethane N,N,N',N'-tetraacetic acid acetoxymethyl ester inhibits the reaction [naphthalene results in increased expression of NOS3 mRNA] (PMID 15183461)
- 1,2-bis(2-aminophenoxy)ethane N,N,N',N'-tetraacetic acid acetoxymethyl ester inhibits the reaction [nuciferine results in increased phosphorylation of NOS3 protein] (PMID 25409881)
- 1,2-bis(2-aminophenoxy)ethane N,N,N',N'-tetraacetic acid acetoxymethyl ester inhibits the reaction [puerarin results in increased phosphorylation of NOS3 protein] (PMID 21884717)
- 1,2-bis(2-aminophenoxy)ethane N,N,N',N'-tetraacetic acid acetoxymethyl ester inhibits the reaction [[puerarin results in increased phosphorylation of NOS3 protein] which results in increased abundance of Nitric Oxide] (PMID 21884717)
- 1,2-bis(2-aminophenoxy)ethane N,N,N',N'-tetraacetic acid acetoxymethyl ester inhibits the reaction [Dexamethasone results in increased phosphorylation of NR3C1 protein] (PMID 18483179)
- 1,2-bis(2-aminophenoxy)ethane N,N,N',N'-tetraacetic acid acetoxymethyl ester inhibits the reaction [Arachidonic Acid results in increased cleavage of PARP1 protein] (PMID 19540902)
- 1,2-bis(2-aminophenoxy)ethane N,N,N',N'-tetraacetic acid acetoxymethyl ester inhibits the reaction [Cadmium Chloride results in increased cleavage of PARP1 protein] (PMID 21544200)
- 1,2-bis(2-aminophenoxy)ethane N,N,N',N'-tetraacetic acid acetoxymethyl ester inhibits the reaction [Gallic Acid results in increased cleavage of PARP1 protein] (PMID 27060209)
- 1,2-bis(2-aminophenoxy)ethane N,N,N',N'-tetraacetic acid acetoxymethyl ester inhibits the reaction [Niclosamide results in increased cleavage of PARP1 protein] (PMID 30258081)
- 1,2-bis(2-aminophenoxy)ethane N,N,N',N'-tetraacetic acid acetoxymethyl ester inhibits the reaction [PLA2G1B protein results in increased abundance of Calcium] (PMID 15528384)
- 1,2-bis(2-aminophenoxy)ethane N,N,N',N'-tetraacetic acid acetoxymethyl ester inhibits the reaction [S100A4 protein results in increased phosphorylation of PTK2B protein] (PMID 16948116)
- 1,2-bis(2-aminophenoxy)ethane N,N,N',N'-tetraacetic acid acetoxymethyl ester inhibits the reaction [S100A4 protein results in increased phosphorylation of RELA protein] (PMID 16948116)
- 1,2-bis(2-aminophenoxy)ethane N,N,N',N'-tetraacetic acid acetoxymethyl ester inhibits the reaction [3-((6-(2-methoxyphenyl)pyrimidin-4-yl)amino)phenyl)methane sulfonamide results in increased degradation of RRM1 protein] (PMID 37245555)
- 1,2-bis(2-aminophenoxy)ethane N,N,N',N'-tetraacetic acid acetoxymethyl ester inhibits the reaction [3-((6-(2-methoxyphenyl)pyrimidin-4-yl)amino)phenyl)methane sulfonamide results in increased degradation of RRM2 protein] (PMID 37245555)
- 1,2-bis(2-aminophenoxy)ethane N,N,N',N'-tetraacetic acid acetoxymethyl ester inhibits the reaction [decamethrin results in decreased expression of SCN2A mRNA] (PMID 25358543)
- 1,2-bis(2-aminophenoxy)ethane N,N,N',N'-tetraacetic acid acetoxymethyl ester inhibits the reaction [decamethrin results in decreased expression of SCN3A mRNA] (PMID 25358543)
- 1,2-bis(2-aminophenoxy)ethane N,N,N',N'-tetraacetic acid acetoxymethyl ester inhibits the reaction [N-Methylaspartate results in decreased expression of and results in decreased activity of SIRT1 protein] (PMID 31945382)
- 1,2-bis(2-aminophenoxy)ethane N,N,N',N'-tetraacetic acid acetoxymethyl ester inhibits the reaction [N-Methylaspartate results in decreased expression of SIRT1 mRNA] (PMID 31945382)
- 1,2-bis(2-aminophenoxy)ethane N,N,N',N'-tetraacetic acid acetoxymethyl ester inhibits the reaction [4-hydroxy-2-nonenal affects the localization of TFEB protein] (PMID 35550146)
- 1,2-bis(2-aminophenoxy)ethane N,N,N',N'-tetraacetic acid acetoxymethyl ester inhibits the reaction [Particulate Matter results in increased secretion of TNF protein] (PMID 15613243)

Effects on cell and tissue processes:
- 1,2-bis(2-aminophenoxy)ethane N,N,N',N'-tetraacetic acid acetoxymethyl ester inhibits the reaction [Smoke analog affects actin cytoskeleton organization], in Endothelial Cells, Cell Line (PMID 25758670)
- 1,2-bis(2-aminophenoxy)ethane N,N,N',N'-tetraacetic acid acetoxymethyl ester inhibits the reaction [Gemcitabine results in increased apoptotic DNA fragmentation], in Blood Cells, Cell Line (PMID 7481840)
- 1,2-bis(2-aminophenoxy)ethane N,N,N',N'-tetraacetic acid acetoxymethyl ester inhibits the reaction [Staurosporine promotes the reaction [Cytarabine results in increased apoptotic DNA fragmentation]], in U937 Cells (PMID 7949469)
- 1,2-bis(2-aminophenoxy)ethane N,N,N',N'-tetraacetic acid acetoxymethyl ester inhibits the reaction [Staurosporine promotes the reaction [Cytarabine results in increased apoptotic DNA fragmentation]], in HL-60 Cells (PMID 7949469)
- 1,2-bis(2-aminophenoxy)ethane N,N,N',N'-tetraacetic acid acetoxymethyl ester inhibits the reaction [[Amiodarone co-treated with TNFSF10] results in increased apoptotic process], in Neuroglia, Cell Line, Tumor (PMID 21292685)
- 1,2-bis(2-aminophenoxy)ethane N,N,N',N'-tetraacetic acid acetoxymethyl ester inhibits the reaction [Cytochalasin B results in increased apoptotic process], in Breast, Cell Line, Tumor (PMID 27640744)
- 1,2-bis(2-aminophenoxy)ethane N,N,N',N'-tetraacetic acid acetoxymethyl ester inhibits the reaction [Gallic Acid results in increased apoptotic process], in Brain, Cell Line, Tumor (PMID 27060209)
- 1,2-bis(2-aminophenoxy)ethane N,N,N',N'-tetraacetic acid acetoxymethyl ester inhibits the reaction [Glyburide results in increased apoptotic process], in Hep G2 Cells (PMID 10441486)
- 1,2-bis(2-aminophenoxy)ethane N,N,N',N'-tetraacetic acid acetoxymethyl ester inhibits the reaction [LGALS9 protein results in increased apoptotic process], in T-Lymphocytes, Cell Line, Tumor (PMID 12646627)
- 1,2-bis(2-aminophenoxy)ethane N,N,N',N'-tetraacetic acid acetoxymethyl ester inhibits the reaction [OSW 1 results in increased apoptotic process], in HL-60 Cells (PMID 16333034)
- 1,2-bis(2-aminophenoxy)ethane N,N,N',N'-tetraacetic acid acetoxymethyl ester inhibits the reaction [Tetrachlorodibenzodioxin results in increased apoptotic process], in T-Lymphocytes, Cell Line (PMID 19167453)
- 1,2-bis(2-aminophenoxy)ethane N,N,N',N'-tetraacetic acid acetoxymethyl ester promotes the reaction [Desipramine results in increased apoptotic process], in Prostate, Cell Line, Tumor (PMID 18606486)
- 1,2-bis(2-aminophenoxy)ethane N,N,N',N'-tetraacetic acid acetoxymethyl ester inhibits the reaction [Gallic Acid affects calcium ion homeostasis], in Brain, Cell Line, Tumor (PMID 27060209)
- 1,2-bis(2-aminophenoxy)ethane N,N,N',N'-tetraacetic acid acetoxymethyl ester inhibits the reaction [Timolol results in increased calcium ion import], in Prostate, Cell Line, Tumor (PMID 30394170)
- 1,2-bis(2-aminophenoxy)ethane N,N,N',N'-tetraacetic acid acetoxymethyl ester inhibits the reaction [Acetylcysteine inhibits the reaction [[8-((4-chlorophenyl)thio)cyclic-3',5'-AMP affects cellular response to X-ray] which results in decreased cell death]], in Blood, Cell Line, Tumor (PMID 38042493)
- 1,2-bis(2-aminophenoxy)ethane N,N,N',N'-tetraacetic acid acetoxymethyl ester inhibits the reaction [Cytochalasin B results in increased cell death], in Breast, Cell Line, Tumor (PMID 27640744)
- 1,2-bis(2-aminophenoxy)ethane N,N,N',N'-tetraacetic acid acetoxymethyl ester inhibits the reaction [Gallic Acid results in increased cell death], in Brain, Cell Line, Tumor (PMID 27060209)
- 1,2-bis(2-aminophenoxy)ethane N,N,N',N'-tetraacetic acid acetoxymethyl ester inhibits the reaction [Ursolic Acid results in increased cell death], in Brain, Cell Line, Tumor (PMID 24802810)
- 1,2-bis(2-aminophenoxy)ethane N,N,N',N'-tetraacetic acid acetoxymethyl ester inhibits the reaction [OSW 1 results in decreased cell population proliferation], in HL-60 Cells (PMID 16333034)
- 1,2-bis(2-aminophenoxy)ethane N,N,N',N'-tetraacetic acid acetoxymethyl ester inhibits the reaction [2,3,5-trichloro-6-phenyl-(1,4)benzoquinone affects cellular calcium ion homeostasis], in Hep G2 Cells (PMID 30742880)
- 1,2-bis(2-aminophenoxy)ethane N,N,N',N'-tetraacetic acid acetoxymethyl ester inhibits the reaction [[3,4-dimethylphenol affects cellular calcium ion homeostasis] which results in increased abundance of Calcium], in Kidney Tubules, Proximal, Cell Line, Transformed (PMID 33906515)
- 1,2-bis(2-aminophenoxy)ethane N,N,N',N'-tetraacetic acid acetoxymethyl ester inhibits the reaction [[Clioquinol affects cellular calcium ion homeostasis] which results in increased abundance of Calcium], in Hep G2 Cells, Intracellular Space (PMID 33511738)
- 1,2-bis(2-aminophenoxy)ethane N,N,N',N'-tetraacetic acid acetoxymethyl ester inhibits the reaction [[cyfluthrin affects cellular calcium ion homeostasis] which results in increased abundance of Calcium], in Bone and Bones, Cell Line, Tumor (PMID 32314600)
- 1,2-bis(2-aminophenoxy)ethane N,N,N',N'-tetraacetic acid acetoxymethyl ester inhibits the reaction [Cytochalasin B affects cellular calcium ion homeostasis], in Breast, Cell Line, Tumor (PMID 27640744)
- 1,2-bis(2-aminophenoxy)ethane N,N,N',N'-tetraacetic acid acetoxymethyl ester inhibits the reaction [[evodiamine affects cellular calcium ion homeostasis] which results in increased abundance of Calcium], in Stomach, Cell Line, Tumor, Intracellular Space (PMID 34808100)
- 1,2-bis(2-aminophenoxy)ethane N,N,N',N'-tetraacetic acid acetoxymethyl ester inhibits the reaction [[Glyphosate affects cellular calcium ion homeostasis] which results in increased abundance of Calcium], in Kidney Tubules, Proximal, Cell Line (PMID 30907447)
- 1,2-bis(2-aminophenoxy)ethane N,N,N',N'-tetraacetic acid acetoxymethyl ester inhibits the reaction [[Tetradecanoylphorbol Acetate co-treated with Calcimycin] affects cellular calcium ion homeostasis], in Mast Cells, Cell Line (PMID 27553716)
- 1,2-bis(2-aminophenoxy)ethane N,N,N',N'-tetraacetic acid acetoxymethyl ester inhibits the reaction [3-(2-hydroxy-4-(1,1-dimethylheptyl)phenyl)-4-(3-hydroxypropyl)cyclohexanol results in decreased cellular metabolic process], in Muscles, Cell Line, Tumor (PMID 33174160)
- 1,2-bis(2-aminophenoxy)ethane N,N,N',N'-tetraacetic acid acetoxymethyl ester inhibits the reaction [3,4-dimethylphenol results in decreased cellular metabolic process], in Kidney Tubules, Proximal, Cell Line, Transformed (PMID 33906515)
- 1,2-bis(2-aminophenoxy)ethane N,N,N',N'-tetraacetic acid acetoxymethyl ester inhibits the reaction [evodiamine results in decreased cellular metabolic process], in Stomach, Cell Line, Tumor (PMID 34808100)
- 1,2-bis(2-aminophenoxy)ethane N,N,N',N'-tetraacetic acid acetoxymethyl ester inhibits the reaction [N-Methylaspartate results in decreased cellular metabolic process], in Neurons, Cell Line, Tumor (PMID 31945382)
- 1,2-bis(2-aminophenoxy)ethane N,N,N',N'-tetraacetic acid acetoxymethyl ester inhibits the reaction [[Sodium Chloride deficiency results in increased chloride transmembrane transport] which results in increased cell volume homeostasis], in Hepatocytes, Cells, Cultured (PMID 10952234)
- 1,2-bis(2-aminophenoxy)ethane N,N,N',N'-tetraacetic acid acetoxymethyl ester inhibits the reaction [Sodium Chloride deficiency results in increased chloride transmembrane transport], in Hepatocytes, Cells, Cultured (PMID 10952234)
- 1,2-bis(2-aminophenoxy)ethane N,N,N',N'-tetraacetic acid acetoxymethyl ester inhibits the reaction [2-(4-(2-carboxyethyl)phenethylamino)-5'-N-ethylcarboxamidoadenosine inhibits the reaction [NPC1 mutant form results in increased cholesterol biosynthetic process]], in Neurons, Cell Line, Tumor (PMID 26631535)
- 1,2-bis(2-aminophenoxy)ethane N,N,N',N'-tetraacetic acid acetoxymethyl ester inhibits the reaction [2-(4-(2-carboxyethyl)phenethylamino)-5'-N-ethylcarboxamidoadenosine inhibits the reaction [NPC1 mutant form results in increased cholesterol biosynthetic process]], in Oligodendroglia, Cell Line, Transformed (PMID 26631535)
- 1,2-bis(2-aminophenoxy)ethane N,N,N',N'-tetraacetic acid acetoxymethyl ester inhibits the reaction [[Cadmium Chloride results in increased abundance of Cadmium] which results in increased lysosomal lumen pH elevation], in Hep G2 Cells, Lysosomes (PMID 34516972)
- 1,2-bis(2-aminophenoxy)ethane N,N,N',N'-tetraacetic acid acetoxymethyl ester inhibits the reaction [[Clioquinol affects mitotic cell cycle process] which results in increased mitotic S phase], in Hep G2 Cells (PMID 33511738)
- 1,2-bis(2-aminophenoxy)ethane N,N,N',N'-tetraacetic acid acetoxymethyl ester inhibits the reaction [[aristolochic acid I co-treated with aristolochic acid II] results in increased negative regulation of cell population proliferation], in Endothelial Cells, Hybrid Cells (PMID 32119997)
- 1,2-bis(2-aminophenoxy)ethane N,N,N',N'-tetraacetic acid acetoxymethyl ester inhibits the reaction [hexabromocyclododecane results in increased negative regulation of cell population proliferation], in Neural Stem Cells, Cell Line, Tumor (PMID 31200309)
- 1,2-bis(2-aminophenoxy)ethane N,N,N',N'-tetraacetic acid acetoxymethyl ester inhibits the reaction [surfactin peptide results in increased negative regulation of cell population proliferation], in Osteoblasts, Cell Line, Tumor (PMID 34850538)
- 1,2-bis(2-aminophenoxy)ethane N,N,N',N'-tetraacetic acid acetoxymethyl ester inhibits the reaction [Paraquat results in increased nitric oxide biosynthetic process], in Neurons, Cell Line, Tumor (PMID 19526292)
- 1,2-bis(2-aminophenoxy)ethane N,N,N',N'-tetraacetic acid acetoxymethyl ester inhibits the reaction [bisphenol A results in increased positive regulation of apoptotic process], in Granulosa Cells (PMID 33039870)
- 1,2-bis(2-aminophenoxy)ethane N,N,N',N'-tetraacetic acid acetoxymethyl ester inhibits the reaction [[Diclofenac co-treated with TNF protein co-treated with IFNG protein] results in increased positive regulation of apoptotic process], in Hep G2 Cells (PMID 26609140)
- 1,2-bis(2-aminophenoxy)ethane N,N,N',N'-tetraacetic acid acetoxymethyl ester inhibits the reaction [[Diclofenac co-treated with TNF protein] results in increased positive regulation of apoptotic process], in Hep G2 Cells (PMID 26609140)
- 1,2-bis(2-aminophenoxy)ethane N,N,N',N'-tetraacetic acid acetoxymethyl ester inhibits the reaction [Glyphosate results in increased positive regulation of apoptotic process], in Kidney Tubules, Proximal, Cell Line (PMID 30907447)
- 1,2-bis(2-aminophenoxy)ethane N,N,N',N'-tetraacetic acid acetoxymethyl ester inhibits the reaction [Niclosamide results in increased positive regulation of apoptotic process], in HCT116 Cells (PMID 30258081)
- [1,2-bis(2-aminophenoxy)ethane N,N,N',N'-tetraacetic acid acetoxymethyl ester affects the metabolism of Calcium] inhibits the reaction [Resveratrol affects positive regulation of cell population proliferation], in Prostate, Cell Line, Tumor (PMID 23898810)
- 1,2-bis(2-aminophenoxy)ethane N,N,N',N'-tetraacetic acid acetoxymethyl ester inhibits the reaction [Sodium Chloride deficiency results in increased positive regulation of cell volume], in Hepatocytes, Cells, Cultured (PMID 10952234)
- 1,2-bis(2-aminophenoxy)ethane N,N,N',N'-tetraacetic acid acetoxymethyl ester inhibits the reaction [[Sodium Chloride deficiency results in increased positive regulation of cell volume] which results in increased secretion of Adenosine Triphosphate], in Hepatocytes, Cells, Cultured (PMID 10952234)
- 1,2-bis(2-aminophenoxy)ethane N,N,N',N'-tetraacetic acid acetoxymethyl ester inhibits the reaction [Arsenic Trioxide results in increased positive regulation of cytosolic calcium ion concentration], in Human Umbilical Vein Endothelial Cells (PMID 31274337)
- 1,2-bis(2-aminophenoxy)ethane N,N,N',N'-tetraacetic acid acetoxymethyl ester inhibits the reaction [Calcimycin results in increased positive regulation of cytosolic calcium ion concentration], in Neural Stem Cells, Cell Line, Tumor (PMID 20943775)
- 1,2-bis(2-aminophenoxy)ethane N,N,N',N'-tetraacetic acid acetoxymethyl ester inhibits the reaction [Lipids results in increased positive regulation of cytosolic calcium ion concentration], in Neutrophils, Cells, Cultured (PMID 25920576)
- 1,2-bis(2-aminophenoxy)ethane N,N,N',N'-tetraacetic acid acetoxymethyl ester inhibits the reaction [Niclosamide results in increased positive regulation of cytosolic calcium ion concentration], in HCT116 Cells (PMID 30258081)
- 1,2-bis(2-aminophenoxy)ethane N,N,N',N'-tetraacetic acid acetoxymethyl ester inhibits the reaction [Diclofenac results in increased positive regulation of ERK1 and ERK2 cascade], in Hep G2 Cells (PMID 26609140)
- 1,2-bis(2-aminophenoxy)ethane N,N,N',N'-tetraacetic acid acetoxymethyl ester inhibits the reaction [Diclofenac results in increased positive regulation of JNK cascade], in Hep G2 Cells (PMID 26609140)
- 1,2-bis(2-aminophenoxy)ethane N,N,N',N'-tetraacetic acid acetoxymethyl ester inhibits the reaction [nuciferine results in increased positive regulation of nitric oxide biosynthetic process], in Human Umbilical Vein Endothelial Cells (PMID 25409881)
- 1,2-bis(2-aminophenoxy)ethane N,N,N',N'-tetraacetic acid acetoxymethyl ester results in decreased positive regulation of secretion by cell, in Hepatocytes, Cells, Cultured (PMID 10952234)
- [1,2-bis(2-aminophenoxy)ethane N,N,N',N'-tetraacetic acid acetoxymethyl ester results in decreased positive regulation of secretion by cell] which results in decreased secretion of Adenosine Triphosphate, in Hepatocytes, Cells, Cultured (PMID 10952234)
- 1,2-bis(2-aminophenoxy)ethane N,N,N',N'-tetraacetic acid acetoxymethyl ester inhibits the reaction [Lipids results in increased positive regulation of superoxide anion generation], in Neutrophils, Cells, Cultured (PMID 25920576)
- 1,2-bis(2-aminophenoxy)ethane N,N,N',N'-tetraacetic acid acetoxymethyl ester inhibits the reaction [[4-hydroxy-2-nonenal affects protein import into nucleus] which results in increased import of TFEB protein], in HeLa Cells (PMID 35550146)
- 1,2-bis(2-aminophenoxy)ethane N,N,N',N'-tetraacetic acid acetoxymethyl ester inhibits the reaction [N-Methylaspartate results in increased protein kinase C activity], in Neurons, Cell Line, Tumor (PMID 31945382)
- 1,2-bis(2-aminophenoxy)ethane N,N,N',N'-tetraacetic acid acetoxymethyl ester inhibits the reaction [tremortin results in increased reactive oxygen species biosynthetic process], in Neutrophils (PMID 29037868)
- 1,2-bis(2-aminophenoxy)ethane N,N,N',N'-tetraacetic acid acetoxymethyl ester affects the reaction [Sodium Fluoride affects reactive oxygen species metabolic process], in Brain, Neurons, Cell Line, Tumor (PMID 21786382)
- 1,2-bis(2-aminophenoxy)ethane N,N,N',N'-tetraacetic acid acetoxymethyl ester inhibits the reaction [[evodiamine affects reactive oxygen species metabolic process] which results in increased abundance of Reactive Oxygen Species], in Stomach, Cell Line, Tumor, Intracellular Space (PMID 34808100)
- 1,2-bis(2-aminophenoxy)ethane N,N,N',N'-tetraacetic acid acetoxymethyl ester inhibits the reaction [[Glyphosate affects reactive oxygen species metabolic process] which results in increased abundance of Reactive Oxygen Species], in Kidney Tubules, Proximal, Cell Line (PMID 30907447)
- 1,2-bis(2-aminophenoxy)ethane N,N,N',N'-tetraacetic acid acetoxymethyl ester inhibits the reaction [[Trichloroethylene affects reactive oxygen species metabolic process] which results in increased abundance of Reactive Oxygen Species], in HaCaT Cells, Intracellular Space (PMID 25855085)
- 1,2-bis(2-aminophenoxy)ethane N,N,N',N'-tetraacetic acid acetoxymethyl ester inhibits the reaction [Smoke analog affects regulation of calcium ion transport], in Endothelial Cells, Cell Line (PMID 25758670)
- 1,2-bis(2-aminophenoxy)ethane N,N,N',N'-tetraacetic acid acetoxymethyl ester affects regulation of cytosolic calcium ion concentration, in Monocytes, Cell Line (PMID 25324550)
- 1,2-bis(2-aminophenoxy)ethane N,N,N',N'-tetraacetic acid acetoxymethyl ester inhibits the reaction [Asbestos, Serpentine affects regulation of cytosolic calcium ion concentration], in Monocytes, Cell Line (PMID 25324550)
- 1,2-bis(2-aminophenoxy)ethane N,N,N',N'-tetraacetic acid acetoxymethyl ester inhibits the reaction [Arsenic Trioxide affects regulation of mitochondrial membrane potential], in U937 Cells (PMID 11304686)
- 1,2-bis(2-aminophenoxy)ethane N,N,N',N'-tetraacetic acid acetoxymethyl ester inhibits the reaction [Cytochalasin B affects regulation of mitochondrial membrane potential], in Breast, Cell Line, Tumor (PMID 27640744)
- 1,2-bis(2-aminophenoxy)ethane N,N,N',N'-tetraacetic acid acetoxymethyl ester inhibits the reaction [evodiamine affects regulation of mitochondrial membrane potential], in Stomach, Cell Line, Tumor, Mitochondria (PMID 34808100)
- 1,2-bis(2-aminophenoxy)ethane N,N,N',N'-tetraacetic acid acetoxymethyl ester inhibits the reaction [evodiamine affects regulation of mitochondrial membrane potential], in Kidney Tubules, Proximal, Cell Line, Transformed, Mitochondria (PMID 38878560)
- 1,2-bis(2-aminophenoxy)ethane N,N,N',N'-tetraacetic acid acetoxymethyl ester inhibits the reaction [Gallic Acid affects regulation of mitochondrial membrane potential], in Brain, Cell Line, Tumor (PMID 27060209)
- 1,2-bis(2-aminophenoxy)ethane N,N,N',N'-tetraacetic acid acetoxymethyl ester inhibits the reaction [Docosahexaenoic Acids analog results in increased response to oxidative stress], in Neuroglia, Cell Line, Tumor (PMID 20525221)
- 1,2-bis(2-aminophenoxy)ethane N,N,N',N'-tetraacetic acid acetoxymethyl ester inhibits the reaction [Eicosapentaenoic Acid analog results in increased response to oxidative stress], in Neuroglia, Cell Line, Tumor (PMID 20525221)
- 1,2-bis(2-aminophenoxy)ethane N,N,N',N'-tetraacetic acid acetoxymethyl ester inhibits the reaction [Thalidomide analog results in increased response to oxidative stress], in Neuroglia, Cell Line, Tumor (PMID 20525221)
- 1,2-bis(2-aminophenoxy)ethane N,N,N',N'-tetraacetic acid acetoxymethyl ester affects the reaction [Sodium Fluoride affects sequestering of calcium ion], in Brain, Neurons, Cell Line, Tumor (PMID 21786382)
- 1,2-bis(2-aminophenoxy)ethane N,N,N',N'-tetraacetic acid acetoxymethyl ester inhibits the reaction [SCT protein results in increased transepithelial transport], in Caco-2 Cells (PMID 10880878)
- 1,2-bis(2-aminophenoxy)ethane N,N,N',N'-tetraacetic acid acetoxymethyl ester inhibits the reaction [[SCT protein results in increased transepithelial transport] which results in increased transport of Ions], in Caco-2 Cells (PMID 10880878)
- 1,2-bis(2-aminophenoxy)ethane N,N,N',N'-tetraacetic acid acetoxymethyl ester inhibits the reaction [[[Cadmium Chloride results in increased abundance of Cadmium] which affects triglyceride metabolic process] which results in increased abundance of and results in increased secretion of Triglycerides], in Hep G2 Cells (PMID 34516972)
